Avutometinib and defactinib
KEGG drug D13120
Also called: Avmapki fakzynja (TN)

Properties
  Component: (Avutometinib | Avutometinib potassium), (Defactinib | Defactinib hydrochloride)

Efficacy
  Antineoplastic

Diseases
  Serous ovarian cancer (KRAS-mutated)

Metabolism
  Enzyme: CYP3A4, CYP2C9

Class
  Metabolizing enzyme substrate
  DG01642  CYP2C9 substrate
  DG01633  CYP3A/CYP3A4 substrate
  DG02913  CYP3A4 substrate

Classification
  Drug groups > Metabolizing enzyme substrate > DG01642  CYP2C9 substrate
  Drug groups > Metabolizing enzyme substrate > DG01633  CYP3A/CYP3A4 substrate > DG02913  CYP3A4 substrate
  New drug approvals in the USA [br08319.html] > New molecular entities and new therapeutic biological products
  Drug metabolizing enzymes and transporters [br08309.html] > Drug metabolizing enzymes

Comment
  Avutometinib is metabolized by CYP3A4.
  Defactinib is metabolized by CYP3A4 and CYP2C9.
  Product: D13120<US>

Cross-references
  PubChem: 513131724
